ZNF800 (Homo sapiens): relations recorded in Comparative Toxicogenomics Database
This database curates links between chemicals and genes. Its gene-to-gene pairs are inferred by rule, often only because both genes are linked to the same chemical, so the cited papers may not show a direct effect.

ZNF800 has its state changed by AQP7 [PMID 11972053, 32406909]; AQP9 [PMID 11972053, 19341753, 32406909]; AS3MT [PMID 28537708, 32406909]; CTSL [PMID 23968587, 32406909]; GSTO1 [PMID 16930657, 32406909]; PNP [PMID 12928150, 19248796, 32406909]; SLCO1B1 [PMID 16479312, 32406909].
ZNF800 is affected by 17beta-estradiol [PMID 31614463]; 2,3,7,8-tetrachlorodibenzodioxine [PMID 22574217, 29704546]; CH-223191 [PMID 29704546]; FR900359 [PMID 37730182]; arsenite(3-) [PMID 32406909]; atrazine [PMID 22378314]; benzo[a]pyrene [PMID 27901495]; bisphenol A [PMID 31601247]; cadmium atom [PMID 35301059]; caffeine [PMID 35688186]; cisplatin [PMID 27392435]; copper(II) sulfate [PMID 19549813]; cyclosporin A [PMID 25562108]; doxorubicin [PMID 29803840]; maleic acid [PMID 28392987]; sodium arsenite [PMID 28589171]; sunitinib [PMID 31533062]; torcetrapib [PMID 23228038]; urethane [PMID 28818685]; vorinostat [PMID 27188386].
ZNF800 is in a complex with G3BP1.